Ortholog: solute carrier family 1 (glial high affinity glutamate transporter), member 3
KEGG ortholog K05614
Symbol: SLC1A3, EAAT1

Pathways:
* Neuroactive ligand signaling (map04082)
* Synaptic vesicle cycle (map04721)
* Glutamatergic synapse (map04724)
* Huntington disease (map05016)

Diseases:
* Episodic ataxias (H00749)

Functional classification:
* KEGG Orthology (KO) > Brite Hierarchies > Protein families: signaling and cellular processes > Transporters
* KEGG Orthology (KO) > Brite Hierarchies > Protein families: signaling and cellular processes > Exosome
* Transporters > Solute carrier family (SLC) > SLC1: High-affinity glutamate and neutral amino acid transporter
* Exosome > Exosomal proteins > Exosomal proteins of cortical neuronal cells

Genes in model organisms:
* Homo sapiens (human): SLC1A3
* Mus musculus (house mouse): Slc1a3
* Rattus norvegicus (rat): Slc1a3
* Danio rerio (zebrafish): slc1a3a, slc1a3b

Cross-references:
* GO: 0005314
* TC: 2.A.23.2.1 2.A.23.2.6

References:
* Shashidharan P and Plaitakis A. Cloning and characterization of a glutamate transporter cDNA from human cerebellum. Biochim Biophys Acta 1216:161-4 (1993) PMID:8218410
* Amara SG and Fontana AC. Excitatory amino acid transporters: keeping up with glutamate. Neurochem Int 41:313-8 (2002) doi:10.1016/S0197-0186(02)00018-9
